ModelSEED biochemistry: EC 3.1.2 (part 2 of 2)

181 reactions.

rxn28324 | RXN-6384.m | H2O + 3-Hydroxypropanoyl-CoA => CoA + H+ + Hydracrylic acid | EC 3.1.2.4; KEGG R03158; MetaCyc RXN-6384; obsolete duplicate of rxn02261, rxn28325
rxn28325 | RXN-6384.x | H2O + 3-Hydroxypropanoyl-CoA => CoA + H+ + Hydracrylic acid | EC 3.1.2.4; KEGG R03158; MetaCyc RXN-6384; obsolete duplicate of rxn02261, rxn28324
rxn31836 | RXN-13721.m | H2O + 3-Hydroxyisobutyryl-CoA => CoA + H+ + 3-Hydroxyisobutyrate | EC 3.1.2.4; dG'0 -6.7 +/- 0.4 kcal/mol (eQuilibrator); KEGG R03352; MetaCyc RXN-13721; BiGG 3HIBUTCOAH; Rhea 20888, 20889, 20890, 20891; also called 3-Hydroxy-2-methylpropanoyl-CoA hydrolase; 3_Hydroxyisobutyryl_CoA_hydrolase; obsolete duplicate of rxn02406, rxn31838
rxn31838 | RXN-13721.x | H2O + 3-Hydroxyisobutyryl-CoA => CoA + H+ + 3-Hydroxyisobutyrate | EC 3.1.2.4; dG'0 -6.7 +/- 0.4 kcal/mol (eQuilibrator); KEGG R03352; MetaCyc RXN-13721; BiGG 3HIBUTCOAH; Rhea 20888, 20889, 20890, 20891; also called 3-Hydroxy-2-methylpropanoyl-CoA hydrolase; 3_Hydroxyisobutyryl_CoA_hydrolase; obsolete duplicate of rxn02406, rxn31836
rxn35543 | 3-hydroxyisobutyryl-coa hydrolase, mitochondrial | H2O + 3-Hydroxyisobutyryl-CoA => CoA + H+ + (S)-3-Hydroxyisobutyrate | EC 3.1.2.4; dG'0 -7.0 +/- 0.4 kcal/mol (eQuilibrator); KEGG R03352; also called 3-Hydroxy-2-methylpropanoyl-CoA hydrolase; 3-hydroxyisobutyryl-coa hydrolase; obsolete duplicate of rxn15401
rxn01502 | (S)-3-Hydroxy-3-methylglutaryl-CoA hydrolase | H2O + HMG-CoA => CoA + H+ + Meglutol | EC 3.1.2.5; dG'0 -5.8 +/- 0.4 kcal/mol (eQuilibrator); KEGG R02083; MetaCyc HYDROXYMETHYLGLUTARYL-COA-HYDROLASE-RXN; Rhea 16305, 16306, 16307, 16308; also called 3-hydroxy-3-methylglutaryl-CoA hydrolase; beta-hydroxy-beta-methylglutaryl coenzyme A deacylase; beta-hydroxy-beta-methylglutaryl coenzyme A hydrolase; hydroxymethylglutaryl coenzyme A deacylase
rxn01274 | (R)-S-Lactoylglutathione hydrolase | H2O + (R)-S-Lactoylglutathione => GSH + H+ + D-Lactate | EC 3.1.2.6; KEGG R01736; MetaCyc GLYOXII-RXN; BiGG GLYOX, GLYOXm; Rhea 25245, 25246, 25247, 25248; also called Glyoxalase II; Hydroxyacylglutathione hydrolase; hydroxyacylglutathione hydrolase
rxn06584 | S-(2-Hydroxyacyl)glutathione hydrolase | H2O + S-(2-Hydroxyacyl)glutathione <=> GSH + 2-Hydroxy carboxylate | EC 3.1.2.6; KEGG R04090
rxn24519 | S-(2-hydroxyacyl)glutathione hydrolase | H2O + 2-hydroxyacyl-glutathiones <=> GSH + 2-Hydroxy-carboxylates | EC 3.1.2.6; MetaCyc RXN-7919; also called S-2-hydroxylacylglutathione hydrolase; acetoacetylglutathione hydrolase; glyoxalase II; hydroxyacylglutathione hydrolase
rxn30389 | hydroxyacylglutathione hydrolase, mitochondrial | H2O + (R)-S-Lactoylglutathione => GSH + H+ + D-Lactate | EC 3.1.2.6; KEGG R01736; MetaCyc GLYOXII-RXN; BiGG GLYOX, GLYOXm; Rhea 25245, 25246, 25247, 25248; also called (R)-S-Lactoylglutathione hydrolase; Glyoxalase II; Hydroxyacylglutathione hydrolase; hydroxyacylglutathione hydrolase; obsolete duplicate of rxn01274, rxn33079
rxn33079 | Glyoxalase II | H2O + (R)-S-Lactoylglutathione => GSH + H+ + D-Lactate | EC 3.1.2.6; KEGG R01736; MetaCyc GLYOXII-RXN; BiGG GLYOX, GLYOXm; Rhea 25245, 25246, 25247, 25248; also called (R)-S-Lactoylglutathione hydrolase; Hydroxyacylglutathione hydrolase; hydroxyacylglutathione hydrolase; obsolete duplicate of rxn01274, rxn30389
rxn38442 | RXN-7919.d | H2O + 2-hydroxyacyl-glutathiones <=> GSH + 2-Hydroxy-carboxylates | EC 3.1.2.6; MetaCyc RXN-7919; also called S-(2-hydroxyacyl)glutathione hydrolase; S-2-hydroxylacylglutathione hydrolase; acetoacetylglutathione hydrolase; glyoxalase II; obsolete duplicate of rxn24519
rxn05858 | S-Acylglutathione hydrolase | H2O + S-Acylglutathione <=> GSH + Carboxylic acid | EC 3.1.2.7; KEGG R00547
rxn19844 | glutathione thiolesterase | H2O + S-ACYLGLUTATHIONE <=> GSH + Carboxylates | EC 3.1.2.7; MetaCyc GLUTATHIONE-THIOESTERASE-RXN; also called S-acylglutathione hydrolase; citryl-glutathione thioesterhydrolase
rxn00372 | Formyl-CoA hydrolase | H2O + Formyl-CoA => CoA + Formate + H+ | EC 3.1.2.10; KEGG R00521; MetaCyc FORMYL-COA-HYDROLASE-RXN; BiGG FCOAH2; Rhea 19741, 19742, 19743, 19744; also called formyl coa hydrolase; formyl coenzyme A hydrolase
rxn00989 | Acetoacetyl-CoA hydrolase | H2O + Acetoacetyl-CoA => CoA + H+ + Acetoacetate | EC 3.1.2.11; dG'0 -9.5 +/- 1.6 kcal/mol (dGPredictor); KEGG R01358; MetaCyc ACETOACETYL-COA-HYDROLASE-RXN; Rhea 15673, 15674, 15675, 15676; also called acetoacetyl CoA deacylase; acetoacetyl coenzyme A deacylase; acetoacetyl coenzyme A hydrolase
rxn00377 | S-Formylglutathione hydrolase | H2O + S-Formylglutathione => GSH + Formate + H+ | EC 3.1.2.12; dG'0 -10.2 +/- 0.6 kcal/mol (eQuilibrator); KEGG R00527; MetaCyc S-FORMYLGLUTATHIONE-HYDROLASE-RXN; BiGG SFGTH, SFGTHi, YJL068C; Rhea 14961, 14962, 14963, 14964; also called S-Formylglutathione hydralase
rxn32820 | S-formylglutathione hydrolase | H2O + S-Formylglutathione => GSH + Formate + H+ | EC 3.1.2.12; dG'0 -10.2 +/- 0.6 kcal/mol (eQuilibrator); KEGG R00527; MetaCyc S-FORMYLGLUTATHIONE-HYDROLASE-RXN; BiGG SFGTH, SFGTHi, YJL068C; Rhea 14961, 14962, 14963, 14964; also called S-Formylglutathione hydralase; obsolete duplicate of rxn00377, rxn38706
rxn38706 | S-FORMYLGLUTATHIONE-HYDROLASE-RXN.v | H2O + S-Formylglutathione => GSH + Formate + H+ | EC 3.1.2.12; dG'0 -10.2 +/- 0.6 kcal/mol (eQuilibrator); KEGG R00527; MetaCyc S-FORMYLGLUTATHIONE-HYDROLASE-RXN; BiGG SFGTH, SFGTHi, YJL068C; Rhea 14961, 14962, 14963, 14964; also called S-Formylglutathione hydralase; S-Formylglutathione hydrolase; S-formylglutathione hydrolase; obsolete duplicate of rxn00377, rxn32820
rxn00352 | S-Succinylglutathione hydrolase | H2O + S-Succinylglutathione => Succinate + GSH + H+ | EC 3.1.2.13; dG'0 -9.0 +/- 0.7 kcal/mol (eQuilibrator); KEGG R00499; MetaCyc S-SUCCINYLGLUTATHIONE-HYDROLASE-RXN; Rhea 16713, 16714, 16715, 16716
rxn06251 | Oleoyl-[acyl-carrier-protein] hydrolase | H2O + Octadecenoyl-ACP <=> Oleate + ACP | EC 3.1.2.14; KEGG R02814; not balanced as written (CI:-2)
rxn06556 | Dodecanoyl-[acyl-carrier-protein] hydrolase | H2O + Dodecanoyl-ACP <=> H+ + ddca + ACP | EC 3.1.2.14, 3.1.2.21; KEGG R04014; MetaCyc 3.1.2.21-RXN; BiGG FA120ACPH, FA120ACPHi, FAS1_5_f; Rhea 30119, 30120, 30121, 30122; also called acyl-acp hydrolase (c12:0); dodecanoyl-[acyl-carrier protein] hydrolase; dodecanoyl-acyl-carrier-protein hydrolase; dodecyl-acyl-carrier protein hydrolase
rxn08434 | R08159 | H2O + Myristoyl-ACP <=> H+ + Myristic acid + ACP | EC 3.1.2.14; KEGG R08159; BiGG FAS1_6_f; Rhea 30123, 30124, 30125, 30126; also called Acyl-[acyl-carrier-protein] hydrolase; acyl-acp hydrolase (c14:0); tetradecanoyl-[acyl-carrier protein] hydrolase
rxn08435 | fatty-acyl-ACP hydrolase | H2O + Tetradecenoyl-ACP <=> ACP + tetradecenoate | EC 3.1.2.14; BiGG FA141ACPH, FA141ACPHi; not balanced as written (CI:-2)
rxn08436 | RXN-9549.c | H2O + Palmitoyl-ACP <=> Palmitate + ACP | EC 3.1.2.14; MetaCyc RXN-9549; BiGG FA160ACPH, FA160ACPHi; also called fatty-acyl-ACP hydrolase; not balanced as written (CK|CI:-1)
rxn08437 | fatty-acyl-ACP hydrolase | H2O + Hexadecenoyl-ACP <=> ACP + hexadecenoate | EC 3.1.2.14; BiGG FA161ACPH, FA161ACPHi; also called fatty-acyl-ACP hydrolase ((9Z)-n-C16:1); not balanced as written (CI:-2)
rxn09454 | fatty-acyl-ACP hydrolase | H2O + Octadecynoyl-ACP <=> ACP + octadecynoate | EC 3.1.2.14; BiGG FA182ACPH; not balanced as written (CI:-2)
rxn09456 | R08163 | H2O + Octadecanoyl-ACP <=> ocdca + ACP | EC 3.1.2.14; KEGG R08163; MetaCyc RXN-9548; BiGG FA180ACPH, FAS1_8_f; also called Acyl-[acyl-carrier-protein] hydrolase; fatty-acyl-ACP hydrolase; not balanced as written (CK|CI:-1)
rxn11700 | rxn11700 | H2O + Stearoyl-[acyl-carrier protein] <=> ocdca + ACP | EC 3.1.2.14; KEGG R08163; MetaCyc RXN-9548; Rhea 63204, 63205, 63206, 63207; also called octadecanoyl-[acyl-carrier protein] hydrolase; not balanced as written (CI:-1)
rxn17803 | oleoyl-[acyl-carrier-protein] hydrolase | H2O + H+ + Oleoyl-ACPs <=> Oleate + ACP | EC 3.1.2.14; MetaCyc 3.1.2.14-RXN; also called Acyl-[acyl-carrier protein] hydrolase; S-acyl fatty acid synthase thioesterase; acyl-ACP-hydrolase; acyl-[acyl-carrier-protein] hydrolase; not balanced as written (CK|CI:-2)
rxn21082 | myristoyl-ACP hydrolase activity | H2O + Myristoyl-ACPs <=> H+ + Myristic acid + ACP | EC 3.1.2.14; MetaCyc RXN-10727; BiGG FA140ACPH, FA140ACPHi; also called fatty-acyl-ACP hydrolase; fatty-acyl-ACP hydrolase (n-C14:0); myristoyl-[acyl-carrier protein] hydrolase activity; tetradecanoyl-ACP hydrolase activity
rxn23283 | RXN-12973.c | H2O + a dihomo gamma linolenoyl [acp] <=> H+ + 8,11,14-Icosatrienoate + ACP | EC 3.1.2.14; MetaCyc RXN-12973; not balanced as written (MI:C:-3/H:-4/N:-1/O:-1/R:-1|CI:-2)
rxn23301 | RXN-12998.c | H2O + EICOSATRIENOYL-ACP <=> H+ + ACP + ETA | EC 3.1.2.14; MetaCyc RXN-12998; not balanced as written (CPDFORMERROR)
rxn23315 | RXN-13011.c | H2O + DOCOSAPENTAENOYL-ACP <=> ACP + Docosapentaenoic acid | EC 3.1.2.14; MetaCyc RXN-13011; not balanced as written (MI:C:-3/H:-5/N:-1/O:-1/R:-1|CI:-3)
rxn24506 | RXN-7902.c | H2O + Acyl-[acyl-carrier protein] <=> ACP + Fatty-Acids | EC 3.1.2.14; MetaCyc RXN-7902; not balanced as written (MI:C:9/H:17/N:2/O:7/P:1|CI:-2)
rxn24507 | RXN-7902.d | H2O + Acyl-[acyl-carrier protein] <=> ACP + Fatty-Acids | EC 3.1.2.14; MetaCyc RXN-7902; not balanced as written (MI:C:9/H:17/N:2/O:7/P:1|CI:-2); obsolete duplicate of rxn24506, rxn38440
rxn25653 | RXN-9550.c | H2O + Palmitoleoyl-ACPs <=> H+ + Palmitoleic acid + ACP | EC 3.1.2.14; MetaCyc RXN-9550
rxn25654 | RXN-9550.d | H2O + Palmitoleoyl-ACPs <=> H+ + Palmitoleic acid + ACP | EC 3.1.2.14; MetaCyc RXN-9550; obsolete duplicate of rxn25653, rxn25655, rxn38494
rxn25655 | RXN-9550.p | H2O + Palmitoleoyl-ACPs <=> H+ + Palmitoleic acid + ACP | EC 3.1.2.14; MetaCyc RXN-9550; obsolete duplicate of rxn25653, rxn25654, rxn38494
rxn25656 | RXN-9551.c | H2O + Petroselinoyl-ACPs <=> 2 H+ + Petroselinic acid + ACP | EC 3.1.2.14; MetaCyc RXN-9551; not balanced as written (CI:1)
rxn25660 | RXN-9555.c | H2O + Cis-vaccenoyl-ACPs <=> H+ + ACP + (Z)-11-octadecenoic acid | EC 3.1.2.14; MetaCyc RXN-9555
rxn27551 | oleoyl-[acyl-carrier-protein] hydrolase | H2O + H+ + Oleoyl-ACPs <=> Oleate + ACP | EC 3.1.2.14; MetaCyc 3.1.2.14-RXN; also called Acyl-[acyl-carrier protein] hydrolase; S-acyl fatty acid synthase thioesterase; acyl-ACP-hydrolase; acyl-[acyl-carrier-protein] hydrolase; not balanced as written (CI:-2); obsolete duplicate of rxn17803
rxn28229 | RXN-13446.c | H2O + docosapentaenoyl-CoA <=> CoA + H+ + Docosapentaenoic acid | EC 3.1.2.14; not balanced as written (CI:-4)
rxn28487 | RXN-9555.d | H2O + Cis-vaccenoyl-ACPs <=> H+ + ACP + (Z)-11-octadecenoic acid | EC 3.1.2.14; MetaCyc RXN-9555; obsolete duplicate of rxn25660, rxn38498
rxn34720 | fatty-acyl-ACP hydrolase (n-C12:0) | H2O + Dodecanoyl-ACP <=> H+ + ddca + ACP | EC 3.1.2.14, 3.1.2.21; KEGG R04014; MetaCyc 3.1.2.21-RXN; BiGG FA120ACPH, FA120ACPHi, FAS1_5_f; Rhea 30119, 30120, 30121, 30122; also called Dodecanoyl-[acyl-carrier-protein] hydrolase; acyl-acp hydrolase (c12:0); dodecanoyl-[acyl-carrier protein] hydrolase; dodecanoyl-[acyl-carrier-protein] hydrolase; obsolete duplicate of rxn06556, rxn37968
rxn34721 | fatty-acyl-ACP hydrolase (n-C14:0) | H2O + Myristoyl-ACPs <=> H+ + Myristic acid + ACP | EC 3.1.2.14; MetaCyc RXN-10727; BiGG FA140ACPH, FA140ACPHi; also called fatty-acyl-ACP hydrolase; myristoyl-ACP hydrolase activity; myristoyl-[acyl-carrier protein] hydrolase activity; tetradecanoyl-ACP hydrolase activity; obsolete duplicate of rxn21082
rxn34722 | RXN-9549.d | H2O + Palmitoyl-ACP <=> Palmitate + ACP | EC 3.1.2.14; MetaCyc RXN-9549; BiGG FA160ACPH, FA160ACPHi; also called fatty-acyl-ACP hydrolase; not balanced as written (CK|CI:-1); obsolete duplicate of rxn08436
rxn34723 | fatty-acyl-ACP hydrolase ((9Z)-n-C16:1) | H2O + Hexadecenoyl-ACP <=> ACP + hexadecenoate | EC 3.1.2.14; BiGG FA161ACPH, FA161ACPHi; also called fatty-acyl-ACP hydrolase; not balanced as written (CI:-2); obsolete duplicate of rxn08437
rxn34724 | RXN-9548.d | H2O + Stearoyl-[acyl-carrier protein] <=> ocdca + ACP | EC 3.1.2.14; KEGG R08163; MetaCyc RXN-9548; Rhea 63204, 63205, 63206, 63207; also called octadecanoyl-[acyl-carrier protein] hydrolase; not balanced as written (CI:-1); obsolete duplicate of rxn11700
rxn37723 | RXN-12973.d | H2O + a dihomo gamma linolenoyl [acp] <=> H+ + 8,11,14-Icosatrienoate + ACP | EC 3.1.2.14; MetaCyc RXN-12973; not balanced as written (MI:C:-3/H:-4/N:-1/O:-1/R:-1|CI:-2); obsolete duplicate of rxn23283
rxn37726 | RXN-13011.d | H2O + DOCOSAPENTAENOYL-ACP <=> ACP + Docosapentaenoic acid | EC 3.1.2.14; MetaCyc RXN-13011; not balanced as written (MI:C:-3/H:-5/N:-1/O:-1/R:-1|CI:-3); obsolete duplicate of rxn23315
rxn37968 | 3.1.2.21-RXN.n | H2O + Dodecanoyl-ACP <=> H+ + ddca + ACP | EC 3.1.2.14, 3.1.2.21; KEGG R04014; MetaCyc 3.1.2.21-RXN; BiGG FA120ACPH, FA120ACPHi, FAS1_5_f; Rhea 30119, 30120, 30121, 30122; also called Dodecanoyl-[acyl-carrier-protein] hydrolase; acyl-acp hydrolase (c12:0); dodecanoyl-[acyl-carrier protein] hydrolase; dodecanoyl-[acyl-carrier-protein] hydrolase; obsolete duplicate of rxn06556, rxn34720
rxn38440 | RXN-7902.n | H2O + Acyl-[acyl-carrier protein] <=> ACP + Fatty-Acids | EC 3.1.2.14; MetaCyc RXN-7902; not balanced as written (MI:C:9/H:17/N:2/O:7/P:1|CI:-2); obsolete duplicate of rxn24506, rxn24507
rxn38494 | RXN-9550.n | H2O + Palmitoleoyl-ACPs <=> H+ + Palmitoleic acid + ACP | EC 3.1.2.14; MetaCyc RXN-9550; obsolete duplicate of rxn25653, rxn25654, rxn25655
rxn38498 | RXN-9555.n | H2O + Cis-vaccenoyl-ACPs <=> H+ + ACP + (Z)-11-octadecenoic acid | EC 3.1.2.14; MetaCyc RXN-9555; obsolete duplicate of rxn25660, rxn28487
rxn06163 | Ubiquitin-C-terminal-thiolester hydrolase | H2O + Ubiquitin C-terminal thiolester <=> Thiol + Ubiquitin | EC 3.1.2.15; KEGG R02418; also called R_Ubiquitin_C_terminal_thiolester_hydrolase; not balanced as written (CPDFORMERROR)
rxn18073 | ubiquitin-C-terminal-thiolester hydrolase | H2O + Ubiquitin-C-terminal-thioesters <=> Thiols + Ubiquitins | EC 3.1.2.15; MetaCyc 3.4.19.12-RXN, UBIQUITIN-THIOLESTERASE-RXN; also called isopeptidase; isopeptidase (misleading); isopeptidase T; isopeptidase T (misleading); not balanced as written (CPDFORMERROR)
rxn31431 | R_Ubiquitin_C_terminal_thiolester_hydrolase | H2O + Ubiquitin C-terminal thiolester <=> Thiol + Ubiquitin | EC 3.1.2.15; KEGG R02418; also called Ubiquitin-C-terminal-thiolester hydrolase; not balanced as written (CPDFORMERROR); obsolete duplicate of rxn06163
rxn38822 | isopeptidase T | H2O + Ubiquitin-C-terminal-thioesters <=> Thiols + Ubiquitins | EC 3.1.2.15; MetaCyc 3.4.19.12-RXN, UBIQUITIN-THIOLESTERASE-RXN; also called isopeptidase; isopeptidase (misleading); isopeptidase T (misleading); ubiquitin C-terminal hydrolase; not balanced as written (CPDFORMERROR); obsolete duplicate of rxn18073, rxn38823
rxn38823 | isopeptidase T | H2O + Ubiquitin-C-terminal-thioesters <=> Thiols + Ubiquitins | EC 3.1.2.15; MetaCyc 3.4.19.12-RXN, UBIQUITIN-THIOLESTERASE-RXN; also called isopeptidase; isopeptidase (misleading); isopeptidase T (misleading); ubiquitin C-terminal hydrolase; not balanced as written (CPDFORMERROR); obsolete duplicate of rxn18073, rxn38822
rxn06695 | [Citrate-(pro-3S)-lyase](acetyl-form) hydrolase | H2O + Citrate (pro-3S)-lyase (acetyl form) <=> Acetate + H+ + Citrate (pro-3S)-lyase (thiol form) | EC 3.1.2.16; KEGG R04450
rxn19314 | [citrate-(pro-3S)-lyase](acetyl-form) hydrolase | 6 H2O + CITRATE-LYASE <=> 6 Acetate + DEACETYL-CITRATE-LYASE | EC 3.1.2.16; MetaCyc CITRATE-PRO-3S-LYASE-THIOLESTERASE-RXN; also called [citrate-(pro-3S)-lyase] thiolesterase; acetyl-S-(acyl-carrier protein) enzyme thioester hydrolase; citrate lyase deacetylase; citrate-lyase deacetylase; not balanced as written (CPDFORMERROR)
rxn47457 | unnamed reaction | H2O + CITRATE-LYASE <=> Acetate + H+ | EC 3.1.2.16; MetaCyc CITRATE-PRO-3S-LYASE-THIOLESTERASE-RXN; not balanced as written (MI:C:-29/H:-45/N:-8/O:-21/P:-3/R:-2/S:-1|CI:2)
rxn01995 | (S)-Methylmalonyl-CoA hydrolase | H2O + D-methylmalonyl-CoA => CoA + H+ + Methylmalonate | EC 3.1.2.17; KEGG R02764; MetaCyc S-METHYLMALONYL-COA-HYDROLASE-RXN; Rhea 17345, 17346, 17347, 17348; also called D-methylmalonyl-coenzyme A hydrolase
rxn05824 | Acyl-CoA hydrolase | H2O + Acyl-CoA <=> CoA + Carboxylic acid | EC 3.1.2.18, 3.1.2.19, 3.1.2.20; KEGG R00383; MetaCyc 3.1.2.18-RXN, 3.1.2.19-RXN
rxn24522 | propionyl-CoA hydrolase | H2O + Propionyl-CoA => CoA + H+ + Propionate | EC 3.1.2.18; dG'0 -10.0 +/- 2.1 kcal/mol (dGPredictor); MetaCyc RXN-7938; Rhea 40103, 40104, 40105, 40106
rxn24523 | propionyl-CoA hydrolase | H2O + Propionyl-CoA => CoA + H+ + Propionate | EC 3.1.2.18; dG'0 -10.0 +/- 2.1 kcal/mol (dGPredictor); MetaCyc RXN-7938; Rhea 40103, 40104, 40105, 40106; obsolete duplicate of rxn24522
rxn17804 | ADP-dependent medium-chain-acyl-CoA hydrolase | H2O + ACYL-COA <=> CoA + Carboxylates | EC 3.1.2.19, 3.1.2.20; MetaCyc 3.1.2.18-RXN, 3.1.2.19-RXN, ACYL-COA-HYDROLASE-RXN; also called ADP-dependent-medium-chain-acyl-CoA hydrolase; acyl coenzyme A hydrolase; acyl coenzyme A thioesterase; acyl-CoA hydrolase
rxn17805 | ADP-dependent medium-chain-acyl-CoA hydrolase | H2O + ACYL-COA <=> CoA + Carboxylates | EC 3.1.2.19, 3.1.2.20; MetaCyc 3.1.2.18-RXN, 3.1.2.19-RXN, ACYL-COA-HYDROLASE-RXN; also called ADP-dependent-medium-chain-acyl-CoA hydrolase; acyl coenzyme A hydrolase; acyl coenzyme A thioesterase; acyl-CoA hydrolase; obsolete duplicate of rxn17804, rxn19048
rxn19048 | acyl coenzyme A hydrolase | H2O + ACYL-COA <=> CoA + Carboxylates | EC 3.1.2.19, 3.1.2.20; MetaCyc 3.1.2.18-RXN, 3.1.2.19-RXN, ACYL-COA-HYDROLASE-RXN; also called ADP-dependent medium-chain-acyl-CoA hydrolase; ADP-dependent-medium-chain-acyl-CoA hydrolase; acyl coenzyme A thioesterase; acyl-CoA hydrolase; obsolete duplicate of rxn17804, rxn17805
rxn21073 | RXN-10708.c | H2O + jasmonoyl-CoA => CoA + H+ + (+)-7-Isojasmonic acid | EC 3.1.2.20; dG'0 -7.0 +/- 0.4 kcal/mol (eQuilibrator); MetaCyc RXN-10708; also called RXN0A-10708
rxn33262 | RXN0A-10708 | H2O + jasmonoyl-CoA => CoA + H+ + (+)-7-Isojasmonic acid | EC 3.1.2.20; dG'0 -7.0 +/- 0.4 kcal/mol (eQuilibrator); MetaCyc RXN-10708; obsolete duplicate of rxn21073, rxn33276
rxn33276 | RXN0A-10708 | H2O + jasmonoyl-CoA => CoA + H+ + (+)-7-Isojasmonic acid | EC 3.1.2.20; dG'0 -7.0 +/- 0.4 kcal/mol (eQuilibrator); MetaCyc RXN-10708; obsolete duplicate of rxn21073, rxn33262
rxn06032 | Palmitoyl-protein hydrolase | Palmitate + Protein <=> H2O + Palmitoyl-protein | EC 3.1.2.22; KEGG R01705; not balanced as written (CPDFORMERROR)
rxn14027 | S-palmitoylprotein hydrolase | H2O + S-Palmitoylprotein <=> H+ + Palmitate + Protein L-cysteine | EC 3.1.2.22; KEGG R08602
rxn17812 | palmitoyl-(protein) hydrolase | H2O + Palmitoyl-proteins <=> Palmitate + General-Protein-Substrates | EC 3.1.2.22; MetaCyc 3.1.2.22-RXN; also called palmitoyl-protein thioesterase; palmitoyl[protein] hydrolase; not balanced as written (CPDFORMERROR)
rxn00965 | 4-Hydroxybenzoyl-CoA hydrolase | H2O + 4-Hydroxybenzoyl-CoA => CoA + H+ + 4-Hydroxybenzoate | EC 3.1.2.23; dG'0 -8.0 +/- 0.4 kcal/mol (eQuilibrator); KEGG R01301; MetaCyc 3.1.2.23-RXN; BiGG 4HBTE; Rhea 11948, 11949, 11950, 11951; also called 4-hydroxybenzoyl-CoA thioesterase
rxn05047 | phenylglyoxylyl-CoA hydrolase | H2O + Phenylglyoxylyl-CoA => CoA + H+ + Benzoylformate | EC 3.1.2.25; dG'0 -7.0 +/- 0.4 kcal/mol (eQuilibrator); KEGG R07294; MetaCyc 3.1.2.25-RXN; also called phenylacetyl-CoA hydrolase
rxn05048 | deoxycholoyl-CoA hydrolase | H2O + Deoxycholoyl-CoA => CoA + H+ + Deoxycholate | EC 3.1.2.26; dG'0 -6.7 +/- 1.5 kcal/mol (dGPredictor); KEGG R07295; MetaCyc BACOAHYDRO-RXN; also called bile-acid-CoA hydrolase
rxn05049 | choloyl-CoA hydrolase | H2O + Choloyl-CoA => CoA + H+ + Cholate | EC 3.1.2.27; dG'0 -6.7 +/- 1.5 kcal/mol (dGPredictor); KEGG R07296; MetaCyc 3.1.2.27-RXN; Rhea 14541, 14542, 14543, 14544; also called PTE-2 (ambiguous); acyl-CoA thioesterase 2; chenodeoxycholoyl-coenzyme A thioesterase; choloyl-coenzyme A thioesterase
rxn14344 | chenodeoxycholoyl-CoA hydrolase | H2O + Chenodeoxycholoyl-CoA => CoA + H+ + Chenodiol | EC 3.1.2.27; dG'0 -6.7 +/- 1.5 kcal/mol (dGPredictor); KEGG R03974; MetaCyc RXN-14289; Rhea 31511, 31512, 31513, 31514; also called chenodeoxychololyl-CoA  hydrolase
rxn05023 | 1,4-dihydroxy-2-naphthoyl-CoA hydrolase | H2O + 1,4-Dihydroxy-2-naphthoyl-CoA => CoA + H+ + 1-4-Dihydroxy-2-naphthoate | EC 3.1.2.28; dG'0 -6.9 +/- 0.4 kcal/mol (eQuilibrator); KEGG R07262; MetaCyc RXN-9311; Rhea 26309, 26310, 26311, 26312; also called DHNA-CoA thioesterase
rxn25493 | 1,4-dihydroxy-2-naphthoyl-CoA hydrolase | H2O + 1,4-Dihydroxy-2-naphthoyl-CoA => CoA + H+ + 1-4-Dihydroxy-2-naphthoate | EC 3.1.2.28; dG'0 -6.9 +/- 0.4 kcal/mol (eQuilibrator); KEGG R07262; MetaCyc RXN-9311; Rhea 26309, 26310, 26311, 26312; also called DHNA-CoA thioesterase; obsolete duplicate of rxn05023, rxn25494
rxn25494 | 1,4-dihydroxy-2-naphthoyl-CoA hydrolase | H2O + 1,4-Dihydroxy-2-naphthoyl-CoA => CoA + H+ + 1-4-Dihydroxy-2-naphthoate | EC 3.1.2.28; dG'0 -6.9 +/- 0.4 kcal/mol (eQuilibrator); KEGG R07262; MetaCyc RXN-9311; Rhea 26309, 26310, 26311, 26312; also called DHNA-CoA thioesterase; obsolete duplicate of rxn05023, rxn25493
rxn16487 | fluoroacetyl-CoA hydrolase | H2O + Fluoroacetyl-CoA => CoA + H+ + HFA | EC 3.1.2.29; dG'0 -7.0 +/- 0.4 kcal/mol (eQuilibrator); KEGG R09643; MetaCyc RXN-11749; Rhea 28542, 28543, 28544, 28545; also called fluoroacetyl-CoA thioesterase
rxn40362 | (S)-malyl-CoA hydrolase | H2O + Malyl-CoA => CoA + H+ + L-Malate | EC 3.1.2.30; dG'0 -5.8 +/- 2.0 kcal/mol (dGPredictor); KEGG R10612; MetaCyc RXN-14937; Rhea 38291, 38292, 38293, 38294
rxn42599 | unnamed reaction | H2O + CPD-16923 <=> H+ + ACP + dihydromonacolin L acid | EC 3.1.2.31; MetaCyc RXN-15690; not balanced as written (MI:C:11/H:21/N:2/O:7/P:1|CI:-2)
rxn44544 | unnamed reaction | H2O + (2-aminobenzoyl)acetyl-CoA => CoA + H+ + (2-aminobenzoyl)acetate | EC 3.1.2.32; dG'0 -7.0 +/- 0.4 kcal/mol (eQuilibrator); MetaCyc RXN-17703; Rhea 49444, 49445, 49446, 49447